Reactions and enzymes of one metabolic pathway
1. dolichyl diphosphate + H2O = dolichyl phosphate + phosphate
   enzyme: dolichyldiphosphatase (EC 3.6.1.43) [Homo sapiens DOLPP1; Mus musculus Dolpp1; Saccharomyces cerevisiae S288C CAX4]
   note: natural substrates, polymer
   ids: KEGG R01004; MetaCyc DOLICHYLDIPHOSPHATASE-RXN; BRENDA BR29529
2. CTP + dolichol = CDP + dolichyl phosphate
   enzyme: dolichol kinase (EC 2.7.1.108) [Homo sapiens DOLK; Mus musculus Dolk; Saccharomyces cerevisiae S288C SEC59; Arabidopsis thaliana EVN]
   note: natural substrates, polymer
   ids: KEGG R01018; MetaCyc DOLICHOL-KINASE-RXN; BRENDA BR47722
3. ditrans,polycis-dolichol + NADP+ = ditrans,polycis-polyprenol + NADPH + H+
   enzyme: polyprenol reductase (EC 1.3.1.94) [Homo sapiens SRD5A3; Mus musculus Srd5a3; Saccharomyces cerevisiae S288C DFG10; Arabidopsis thaliana PPRD1, PPRD2]; polyprenol reductase (NADPH) (EC 1.3.1.B13)
   note: natural substrates, generic, polymer
   ids: MetaCyc RXN-9971; BRENDA BR50150,BR51446
4. (2E,6E)-farnesyl diphosphate + n isopentenyl diphosphate = n diphosphate + di-trans,poly-cis-polyprenyl diphosphate
   enzyme: ditrans,polycis-polyprenyl diphosphate synthase [(2E,6E)-farnesyl diphosphate specific] (EC 2.5.1.87) [Homo sapiens DHDDS, NUS1; Mus musculus Dhdds, Nus1; Saccharomyces cerevisiae S288C RER2, SRT1, NUS1; Arabidopsis thaliana DPS]; trans,polycis-polyprenyl diphosphate synthase [(2Z,6E)-farnesyl diphosphate specific] (EC 2.5.1.88)
   note: multistep-reaction (n = 10-55); natural substrates, generic, polymer
   ids: KEGG R05556; BRENDA BS406958,BS407552,BS436200
Gene names in square brackets are Swiss-Prot proteins with that EC number.

Pathway: dolichol and dolichyl phosphate biosynthesis (BRENDA pathway; reactions matched in BKMS-react)